A compound

[Properties]
  Formula: C19H16O5
  Exact mass: 324.0998
  Mol weight: 324.33

[Reactions]
  UWM6 <=> this compound + H2O (R09342)
  this compound <=> Dehydrorabelomycin (R09343)
  this compound + L-Isoleucine <=> Jadomycin A + CO2 + H2O (R09344)

[Pathways]
  Biosynthesis of type II polyketide products (map01057)
  Biosynthesis of secondary metabolites (map01110)

[Classification]
  Lipids > PK  Polyketides > PK08 Angucyclines

Name of this compound: 2,3-Dehydro-UWM6
KEGG compound C18679
Also called: Prejadomycin

[Cross-references]
  PubChem: 124489353
  ChEBI: 81886
